MNXR107070: L-glutamate:methylamine 1,3-dicarboxypropyltransferase (N-methyl-L-glutamate-forming)

Reaction: N-methyl-L-glutamate + NH4(+) = methylamine + L-glutamate
Mass and charge balanced.
EC numbers: 2.1.1.21 (methylamine--glutamate N-methyltransferase)

The same reaction in each source database:
- KEGG R01586 (L-glutamate:methylamine 1,3-dicarboxypropyltransferase (N-methyl-L-glutamate-forming)): Methylamine + L-Glutamate <=> Ammonia + N-Methyl-L-glutamate
- MetaCyc 2.1.1.21-RXN: methylamine + L-glutamate => N-methyl-L-glutamate + ammonium
- Rhea 15837: methylamine + L-glutamate = N-methyl-L-glutamate + NH4(+)
- ModelSEED rxn01160 (Methylamine:L-glutamate N-methyltransferase; L-glutamate:methylamine 1,3-dicarboxypropyltransferase (N-methyl-L-glutamate-forming); N-methylglutamate synthase; R01586; methylamine-glutamate N-methyltransferase; methylamine-glutamate methyltransferase; methylamine:L-glutamate N-methyltransferase): L-Glutamate + Methanamine = NH3 + N-Methyl-L-glutamate
- ModelSEED rxn46942: L-Glutamate + Methanamine = N-Methyl-L-glutamate + NH4+
